cadmium telluride
Homo sapiens, Comparative Toxicogenomics Database, MeSH C028337

Cadmium telluride analog results in increased activity of protein:
- CASP8, MAPK1, MAPK3, NFE2L2 (PMID 23485651)

Cadmium telluride analog results in increased expression of protein:
- BAX, FAS (PMID 23485651)

Cadmium telluride results in increased expression of protein:
- BAX (PMID 21291946)
- PPARGC1A (PMID 25809595)

Cadmium telluride analog results in decreased expression of protein:
- BCL2 (PMID 23485651)

Cadmium telluride results in decreased expression of protein:
- BCL2 (PMID 21291946)

Cadmium telluride analog results in decreased activity of protein:
- CAT (PMID 23485651)

Cadmium telluride analog results in increased cleavage of protein:
- PARP1 (PMID 23485651)

Interactions in context:
- cadmium telluride analog results in increased cleavage of and results in increased activity of CASP3 protein (PMID 23485651)
- cadmium telluride results in increased cleavage of and results in increased activity of CASP3 protein (PMID 21291946)
- cadmium telluride results in increased cleavage of and results in increased activity of CASP9 protein (PMID 21291946)

Effects on cell and tissue processes:
- cadmium telluride promotes the reaction [Daunorubicin results in increased apoptotic DNA fragmentation], in Tumor Cells, Cultured (PMID 21711951)
- cadmium telluride results in increased apoptotic DNA fragmentation, in Tumor Cells, Cultured (PMID 21711951)
- cadmium telluride promotes the reaction [Daunorubicin results in increased apoptotic process], in Tumor Cells, Cultured (PMID 21711951)
- cadmium telluride results in increased apoptotic process, in Tumor Cells, Cultured (PMID 21711951)
- cadmium telluride results in decreased ATP biosynthetic process, in Hep G2 Cells, Mitochondria (PMID 25809595)
- cadmium telluride affects cellular calcium ion homeostasis, in Hep G2 Cells (PMID 25809595)
- cadmium telluride affects mitochondrion organization, in Hep G2 Cells, Mitochondria (PMID 25809595)
- cadmium telluride affects regulation of cellular component size, in Hep G2 Cells, Mitochondria (PMID 25809595)
- cadmium telluride affects regulation of cellular respiration, in Hep G2 Cells, Mitochondria (PMID 25809595)
- cadmium telluride affects regulation of mitochondrial membrane potential, in Hep G2 Cells, Mitochondria (PMID 25809595)
- cadmium telluride affects respiratory electron transport chain, in Hep G2 Cells, Mitochondria (PMID 25809595)
